Lipid IV(A) biosynthesis in Salmonella typhi

Class: Glycolipid biosynthesis

Sub-pathway: lipid IV(A) from (3R)-3-hydroxytetradecanoyl-[acyl-carrier-protein] and UDP-N-acetyl-alpha-D-glucosamine
Step 1 of 6: Acyl-[acyl-carrier-protein]--UDP-N-acetylglucosamine O-acyltransferase, gene lpxA (STY0251), UniProt Q8Z9A2, EC 2.3.1.129
  a (3R)-hydroxyacyl-[ACP] + UDP-N-acetyl-alpha-D-glucosamine = a UDP-3-O-[(3R)-3-hydroxyacyl]-N-acetyl-alpha-D-glucosamine + holo-[ACP] [RHEA:67812]
  Location: Cytoplasm
  Evidence for the pathway: by sequence model
Step 2 of 6: UDP-3-O-acyl-N-acetylglucosamine deacetylase, gene lpxC (STY0154), UniProt Q8Z9G5, EC 3.5.1.108
  a UDP-3-O-[(3R)-3-hydroxyacyl]-N-acetyl-alpha-D-glucosamine + H2O = a UDP-3-O-[(3R)-3-hydroxyacyl]-alpha-D-glucosamine + acetate [RHEA:67816]
  Cofactors: Zn(2+)
  Evidence for the pathway: by sequence model
Step 3 of 6: UDP-3-O-(3-hydroxymyristoyl)glucosamine N-acyltransferase, gene lpxD (STY0249), UniProt P0A1X5, EC 2.3.1.191
  a UDP-3-O-[(3R)-3-hydroxyacyl]-alpha-D-glucosamine + a (3R)-hydroxyacyl-[ACP] = a UDP-2-N,3-O-bis[(3R)-3-hydroxyacyl]-alpha-D-glucosamine + holo-[ACP] + H(+) [RHEA:53836]
  UDP-3-O-[(3R)-3-hydroxytetradecanoyl]-alpha-D-glucosamine + (3R)-hydroxytetradecanoyl-[ACP] = UDP-2-N,3-O-bis[(3R)-3-hydroxytetradecanoyl]-alpha-D-glucosamine + holo-[ACP] + H(+) [RHEA:17817]
  Function: Catalyzes the N-acylation of UDP-3-O-(hydroxytetradecanoyl)glucosamine using 3-hydroxytetradecanoyl-ACP as the acyl donor. Is involved in the biosynthesis of lipid A, a phosphorylated glycolipid that anchors the lipopolysaccharide to the outer membrane of the cell.
  Evidence for the pathway: by sequence model
Step 4 of 6: UDP-2,3-diacylglucosamine hydrolase, gene lpxH (STY0583), UniProt Q8Z8P7, EC 3.6.1.54
  UDP-2-N,3-O-bis[(3R)-3-hydroxytetradecanoyl]-alpha-D-glucosamine + H2O = 2-N,3-O-bis[(3R)-3-hydroxytetradecanoyl]-alpha-D-glucosaminyl 1-phosphate + UMP + 2 H(+) [RHEA:25213]
  Cofactors: Mn(2+)
  Location: Cell inner membrane; Peripheral membrane protein; Cytoplasmic side
  Function: Hydrolyzes the pyrophosphate bond of UDP-2,3-diacylglucosamine to yield 2,3-diacylglucosamine 1-phosphate (lipid X) and UMP by catalyzing the attack of water at the alpha-P atom. Involved in the biosynthesis of lipid A, a phosphorylated glycolipid that anchors the lipopolysaccharide to the outer membrane of the cell.
  Evidence for the pathway: by sequence model
Step 5 of 6: Lipid-A-disaccharide synthase, gene lpxB (STY0252), UniProt Q8Z9A1, EC 2.4.1.182
  2-N,3-O-bis[(3R)-3-hydroxytetradecanoyl]-alpha-D-glucosaminyl 1-phosphate + UDP-2-N,3-O-bis[(3R)-3-hydroxytetradecanoyl]-alpha-D-glucosamine = lipid A disaccharide (E. coli) + UDP + H(+) [RHEA:22668]
  a lipid X + a UDP-2-N,3-O-bis[(3R)-3-hydroxyacyl]-alpha-D-glucosamine = a lipid A disaccharide + UDP + H(+) [RHEA:67828]
  Function: Condensation of UDP-2,3-diacylglucosamine and 2,3-diacylglucosamine-1-phosphate to form lipid A disaccharide, a precursor of lipid A, a phosphorylated glycolipid that anchors the lipopolysaccharide to the outer membrane of the cell.
  Evidence for the pathway: by sequence model
Step 6 of 6: Tetraacyldisaccharide 4'-kinase, gene lpxK (STY0986), UniProt Q8Z801, EC 2.7.1.130
  a lipid A disaccharide + ATP = a lipid IVA + ADP + H(+) [RHEA:67840]
  Function: Transfers the gamma-phosphate of ATP to the 4'-position of a tetraacyldisaccharide 1-phosphate intermediate (termed DS-1-P) to form tetraacyldisaccharide 1,4'-bis-phosphate (lipid IVA).
  Evidence for the pathway: by sequence model
